EC 2.8.2.20: protein-tyrosine sulfotransferase (BRENDA) (part 4 of 4)

Yeoh, S.; Bayliss, R. New tools for evaluating protein tyrosine sulfation and carbohydrate sulfation (2018), Biochem. J., 475, 3035-3037 .
Organisms: Homo sapiens
Protein: TPST1 (O60507)
Substrates and products: synthetic fluorescent substrates, fluorescein-tagged hexasaccharide glycans, or FAM-labelled peptides derived from physiological target proteins are used in microfluidics-based mobility shift assay (MSA) to carry out real-time analysis of the enzyme kinetics of TPST 1/2
Inhibitors (-): biochemical screening of a library of kinase inhibitors reveals that compounds that target RAF kinases may also be repurposed to inhibit sulfotransferases. Oxindole-derived RAF kinase inhibitors are among the top 10 hits against TPST1. Synthetic fluorescent substrates, fluorescein-tagged hexasaccharide glycans, or FAM-labelled peptides derived from physiological target proteins are used in microfluidics-based mobility shift assay (MSA) to carry out real-time analysis of the enzyme kinetics of TPST 1/2. Docking analysis and mode of action in sulfotransferases show that the RAF kinase inhibitors do not simply compete with the substrate molecule PAPS. Some of the compounds are predicted to bind across the peptide/glycan and PAPS-binding sites; rottlerin (a natural product that has activity against a broad set of biological targets including kinases, inhibits both TPST1 and heparan sulfate 2-O-sulfotransferase (HS2ST). Rotterlin is predicted to dock to the PAPS-binding site of HS2ST and the peptide-binding site of TPST1)
Function: evolution (the catalytic domain of sulfotransferases is unrelated to that of protein kinases, and moreover, the way in which the substrates are held are different. Protein kinases have a deep cleft into which ATP binds and the protein substrate binds to the surface proximal to this cleft. ATP is held in an orientation that buries the adenine base. In contrast, the active site of sulfotransferase comprises a tunnel with the binding sites for PAPS and peptide/glycan substrate is at either end, PAPS binds to the active site of sulfotransferases in an orientation that exposes the adenine base to solvent); metabolism (biological sulfation (also called sulfonation) is a widespread covalent chemical modification of biomolecules by the addition of a sulfonyl group (SO3-). Inorganic sulfate is made available for incorporation into biomolecules in the form of 3'-phosphoadenosine 5'-phosphosulfate (PAPS) through a process in which ATP is first sulfated by the ATP sulfurylase enzyme to generate adenosine 5'-phosphosulfate, which is then phosphorylated on the 3' position of the ribose ring to generate PAPS. Sulfation is carried out by a class of enzymes called sulfotransferases); physiological function (about 7% of mammalian proteins are sulfated on tyrosine residues. Many chemokine receptors are tyrosine sulfated in their N-terminal regions. Sulfation also contributes to the binding of chemokine ligands, such as CCL3 and CCL4. The interactions between other chemokine receptors and their native or pathogenic ligands are also enhanced by sulfation. Antibodies can also be sulfated on tyrosine residues, thus increasing the repertoire of the surface that recognises antigens through a mechanism that mimics the post-translational modification of co-receptors)
Stability: TPST isozymes are stabilised by cofactors such as CoA
Crystal structure: human TPST1 in complex with adenosine 3'-5' diphosphate (PAP) and two different substrate peptides (PDB codes 5WRI and 5WRJ)
Names used: TPST1; tyrosylprotein sulfotransferases 1

Seibert, C.; Sanfiz, A.; Sakmar, T.P.; Veldkamp, C.T. Preparation and analysis of N-terminal chemokine receptor sulfopeptides using tyrosylprotein sulfotransferase enzymes (2016), Methods Enzymol., 570, 357-388 .
Organisms: Homo sapiens
Protein: TPST1 (O60507), TPST2 (O60704)
Natural substrates and products: 3'-phosphoadenylyl sulfate + protein tyrosine -> adenosine 3',5'-bisphosphate + protein tyrosine-O-sulfate
Substrates and products: 3'-phosphoadenylyl sulfate + PSGL-1 1-15 peptide -> adenosine 3',5'-bisphosphate + sulfated PSGL-1 1-15 peptide (QATEYEYLDYDFLPE-NH2); in vitro sulfation of peptide substrates, analytical and semipreparative-scale peptide sulfation reactions; in vitro sulfation of peptide substrates, analytical and semipreparative-scale peptide sulfation reactions, product analysis by NMR
Function: the cytoplasmic N-terminus and the transmembrane domain are not required for enzymatic activity; physiological function (in most chemokine receptors, one or multiple tyrosine residues have been identified within the receptor N-terminal domain that are, at least partially, modified by posttranslational tyrosine sulfation. For example, tyrosine sulfation has been demonstrated for Tyr3, 10, 14, and 15 of CCR5, for Tyr3, 14, and 15 of CCR8, and for Tyr7, 12, and 21 of CXCR4. For several chemokine receptors that tyrosine sulfation is required for optimal interaction with the chemokine ligands, functional analysis of the role of tyrosine sulfation in chemokine receptor and ligand binding and function, overview. Sulfotyrosine peptides corresponding to the chemokine receptor N-termini are valuable tools in structural and functional studies)
Localisation: Golgi membrane (TPSTs are type II transmembrane proteins with a single alpha-helical transmembrane segment that anchors the catalytic domain in the Golgi lumen)
pH optimum: 7.5 (assay at)
Temperature optimum: 37 °C (assay at)
Cloning: gene TPST1, cloning of isozyme TPST-1 without the cytoplasmic N-terminus and the transmembrane domain, which are not required for enzymatic activity, und an N-terminal transferring signal peptide followed by a protein C epitope are N-terminally fused to the catalytic domain (residues 25 to 370 of full-length isozyme), transient recombinant expression in HEK293-T cells. Recombinant expression of His6-tagged isozyme TPST-1 in Escherichia coli strain BL21(DE3) in inclusion bodies; gene TPST2, cloning of isozyme TPST-2 without the cytoplasmic N-terminus and the transmembrane domain, which are not required for enzymatic activity, und an N-terminal transferring signal peptide followed by a protein C epitope are N-terminally fused to the catalytic domain (residues 25 to 377 of full-length isozyme), transient recombinant expression in HEK293-T cells
Purification: recombinant engineered isozyme TPST-1 from HEK293-T cells by solubilization with 1% v/v Triton X-100, anti-protein C affinity chromatography, and ultrafiltration; recombinant engineered isozyme TPST-1 from HEK293-T cells by solubilization with 1% v/v Triton X-100, anti-protein C affinity chromatography, and ultrafiltration. Recombinant His6-tagged TPST-1 from Escherichia coli strain BL21(DE3)inclusion bodies after solubilization and refolding by glutathione affinity chromatography, ultrafiltration, cleavage of the tag by Precission protease, and gel filtration
Renaturation: functional refolding of recombinant GST-tagged TPST-1 expressed in Escherichia coli strain BL21(DE3) in inclusion bodies using 6 M guanidine hydrochloride (GndHCl), glutathione, and n-dodecyl-beta-D-maltoside
Names used: TPST; TPST-1; TPST-2; tyrosylprotein sulfotransferase

Zhong, Y.; Xie, J.; Wen, S.; Wu, W.; Tan, L.; Lei, M.; Shi, H.; Zhu, J.K. TPST is involved in fructose regulation of primary root growth in Arabidopsis thaliana (2020), Plant Mol. Biol., 103, 511-525 .
Organisms: Arabidopsis thaliana, Arabidopsis thaliana Col-0
Protein: TPST (Q3EDG5) [Arabidopsis thaliana, Arabidopsis thaliana Col-0]
Natural substrates and products: 3'-phosphoadenylyl sulfate + phytosulfokine-alpha tyrosine -> adenosine 3',5'-bisphosphate + phytosulfokine-alpha tyrosine-O-sulfate (PSK-alpha) [Arabidopsis thaliana, Arabidopsis thaliana Col-0]; 3'-phosphoadenylyl sulfate + protein tyrosine -> adenosine 3',5'-bisphosphate + protein tyrosine-O-sulfate [Arabidopsis thaliana, Arabidopsis thaliana Col-0]; 3'-phosphoadenylyl sulfate + root meristem growth factor 7 tyrosine -> adenosine 3',5'-bisphosphate + root meristem growth factor 7 tyrosine-O-sulfate (RGF7) [Arabidopsis thaliana, Arabidopsis thaliana Col-0]
Function: malfunction (Arabidopsis thaliana tpst mutants are hypersensitive to fructose. In contrast to sucrose and glucose, fructose represses primary root growth of various ecotypes of Arabidopsis at low concentrations. RNA-seq analysis identified 636 differentially expressed genes (DEGs) in Col-0 seedlings in response to fructose verses glucose. Fructose downregulates genes involved in photosynthesis, glucosinolate biosynthesis and IAA biosynthesis, but upregulates genes involved in the degradation of branched amino acids, sucrose starvation response, and dark response. The fructose upregulated DEGs include genes encoding two AtTPST substrate proteins, phytosulfokine-alpha (PSK-alpha) and root meristem growth factor 7 (RGF7). Synthesized peptides of PSK-alpha and RGF7 can restore the fructose hypersensitivity of tpst mutant plants. Auxin distribution and accumulation at the root tip are affected by fructose and the tpst mutation) [Arabidopsis thaliana]; physiological function (enzyme TPST is involved in fructose signaling to regulate the root development and expression of genes in biological processes including auxin biosynthesis and accumulation in Arabidopsis thaliana. Sulfonation of proteins by tyrosine protein sulfotransferases (TPST) is implicated in many important biological processes in eukaryotic organisms. Arabidopsis thaliana possesses a single TPST gene with a role in auxin homeostasis and root development, overview. Modulation of auxin accumulation and distribution in roots by fructose might be partly mediated by the TPST substrate genes PSK-alpha and root meristem growth factor 7 (RGF7)) [Arabidopsis thaliana]
Source tissue: root [Arabidopsis thaliana]; seedling [Arabidopsis thaliana]
Names used: TPST [Arabidopsis thaliana]; TPST-2 [Arabidopsis thaliana]

Tanaka, S.; Nishiyori, T.; Kojo, H.; Otsubo, R.; Tsuruta, M.; Kurogi, K.; Liu, M.C.; Suiko, M.; Sakakibara, Y.; Kakuta, Y. Structural basis for the broad substrate specificity of the human tyrosylprotein sulfotransferase-1 (2017), Sci. Rep., 7, 8776 .
Organisms: Homo sapiens
Protein: TPST1 (O60507)
Reaction and mechanism: 3'-phosphoadenylyl sulfate + protein tyrosine = adenosine 3',5'-bisphosphate + protein tyrosine-O-sulfate (catalytic mechanism, structure-function analysis)
Natural substrates and products: 3'-phosphoadenylyl sulfate + protein tyrosine -> adenosine 3',5'-bisphosphate + protein tyrosine-O-sulfate
Substrates and products: 3'-phosphoadenylyl sulfate + C4P5Y5 peptide -> adenosine 3',5'-bisphosphate + sulfated C4P5Y5 peptide (a C4 complement derived peptide substrate, sulfation of the Tyr741 residue); 3'-phosphoadenylyl sulfate + gastrin peptide -> adenosine 3',5'-bisphosphate + sulfated gastrin peptide; the structures of TPST1 complexed with two substrate peptides (C4P5Y5 derived from complement C4 and a gastrin peptide), that are catalysed by human TPST1 with significantly different efficiencies, reveal details about the binding modes found in the two complexes and into the sulfation mechanism for these substrates. The structures also contain only lumenal portion of the enzyme, without the N-terminus and the TM domain. The active site of human TPST1 recognizes the residue at the -3 position in the substrate through electrostatic and hydrophobic interactions. The enzyme shows broad substrate specificity
KM: 0.00767 mM for C4P5Y5 peptide (recombinant enzyme TPST1, pH 6.0, 30°C); 0.652 mM for gastrin peptide (recombinant enzyme TPST1, pH 6.0, 30°C)
kcat: 0.00011 s-1 for gastrin peptide (recombinant enzyme TPST1, pH 6.0, 30°C); 0.00082 s-1 for C4P5Y5 peptide (recombinant enzyme TPST1, pH 6.0, 30°C)
kcat/KM: 0.00017 mM-1 s-1 for gastrin peptide (recombinant enzyme TPST1, pH 6.0, 30°C); 0.107 mM-1 s-1 for C4P5Y5 peptide (recombinant enzyme TPST1, pH 6.0, 30°C)
Function: evolution (in humans, there are only two TPST isoforms, designated TPST1 and TPST2); the TPST1 catalytic domain comprises a single alpha/beta motif with a five-stranded parallel beta-sheet, flanked on both sides by alpha helices, and this structure is consistent with human TPST2 structure. Structure-function analysis, overview. The 5'-phosphosulfate-binding (5'-PSB) motif, which is contained within a strand-loop-helix consisting of beta3 and alpha1, is central to this structural motif. Moreover, beta6 and alpha7 are also key elements that include the 3'-phosphate-binding (3-PB) motif. The positions of the catalytic residues R79, E100, K159 and S286 in human TPST1 are almost identical to those of the catalytic residues R78, E99, K158 and S285 in human TPST2, suggesting that the catalytic mechanism of human TPST1 is basically same to that of human TPST2; physiological function (tyrosylprotein sulfotransferases (TPSTs) are enzymes that catalyze post-translational tyrosine sulfation of proteins)
Subunits: homodimer (human TPST1 forms a homodimer mediated by three consecutive alpha-helices (alpha2, alpha3 and alpha4)); the TPST1 catalytic domain comprises a single alpha/beta motif with a five-stranded parallel beta-sheet, flanked on both sides by alpha helices, and this structure is consistent with human TPST2 structure
pH optimum: 6 (assay at)
Temperature optimum: 30 °C (assay at)
Crystal structure: purified TPST1 complexed with two substrate peptides, C4 complement-deived C4P5Y5 or a gastrin peptide, and PAP. PST1-PAP-C4P5Y5 is crystallized by sitting drop vapor diffusion method, mixing of 2.5 mg/ml protein, 2 mM PAP, and 1 mM C4P5Y5 peptide in 50 mM Tris-HCl, pH 7.0, and 200 mM NaCl with reservoir solution consisting of 0.2 M trimethylamine N-oxide dihydrate, 0.1 M Tris-HCl, pH 8.5, and 20% w/v PEG monomethyl ether 2000, nine months, at 20°C. TPST1-PAP-gastrin peptide is crystallized by sitting drop vapor diffusion method, mixing of 5.0 mg/ml protein, 2 mM PAP, and 3 mM gastrin peptide in 50 mM Tris-HCl, pH 7.0, and 200 mM NaCl with reservoir solution consisting of 0.2 M potassium sodium tartrate trihydrate and 19.5% w/v PEG 3350, two months, at 20°C. X-ray diffraction structure determination and analysis at 1.6 A and 2.3 A resolution, respectively. The asymmetric unit of human TPST1-PAP-C4P5Y5 contains two human TPST1 molecules, which assemble to form a dimer. In contrast, the asymmetric unit of TPST1-PAP-gastrin peptide contains four human TPST1 molecules, which assemble to form two dimers
Cloning: recombinant expression of N-terminally His6-tagged TPST1 (Lys43-Glu370) in Escherichia coli strain Origami (DE3) carrying the pGro7 plasmid encoding chaperonin proteins
Purification: recombinant N-terminally His6-tagged TPST1 (Lys43-Glu370) from Escherichia coli strain Origami (DE3) by nickel affinity chromatography, ultrafiltration and gel filtration, the tag is cleaved off through thrombin, thrombin is removed by benzamidine affinity chromatography, followed by desalting gel filtration
Names used: TPST; TPST1; tyrosylprotein sulfotransferase; tyrosylprotein sulfotransferase-1